Upf complex 1

Organism: Homo sapiens

Subunits
Regulator of nonsense transcripts 1 (UPF1, UniProt Q92900), EC 3.6.4.-. RNA-dependent helicase and ATPase required for nonsense-mediated decay (NMD) of mRNAs containing premature stop codons. Is recruited to mRNAs upon translation termination and undergoes a cycle of phosphorylation and dephosphorylation; its phosphorylation appears to be a key step in NMD. Recruited by release factors to stalled ribosomes together with the SMG1C protein kinase complex to form the transient SURF (SMG1-UPF1-eRF1-eRF3) complex. In EJC-dependent NMD, the SURF complex associates with the exon junction complex (EJC) (located 50-55 or more nucleotides downstream from the termination codon) through UPF2 and allows the formation of an UPF1-UPF2-UPF3 surveillance complex which is believed to activate NMD. Phosphorylated UPF1 is recognized by EST1B/SMG5, SMG6 and SMG7 which are thought to provide a link to the mRNA degradation machinery involving exonucleolytic and endonucleolytic pathways, and to serve as adapters to protein phosphatase 2A (PP2A), thereby triggering UPF1 dephosphorylation and allowing the recycling of NMD factors. UPF1 can also activate NMD without UPF2 or UPF3, and in the absence of the NMD-enhancing downstream EJC indicative for alternative NMD pathways. Plays a role in replication-dependent histone mRNA degradation at the end of phase S; the function is independent of UPF2. For the recognition of premature termination codons (PTC) and initiation of NMD a competitive interaction between UPF1 and PABPC1 with the ribosome-bound release factors is proposed. The ATPase activity of UPF1 is required for disassembly of mRNPs undergoing NMD. Essential for embryonic viability.
Regulator of nonsense transcripts 2 (UPF2, UniProt Q9HAU5). Involved in nonsense-mediated decay (NMD) of mRNAs containing premature stop codons by associating with the nuclear exon junction complex (EJC). Recruited by UPF3B associated with the EJC core at the cytoplasmic side of the nuclear envelope and the subsequent formation of an UPF1-UPF2-UPF3 surveillance complex (including UPF1 bound to release factors at the stalled ribosome) is believed to activate NMD. In cooperation with UPF3B stimulates both ATPase and RNA helicase activities of UPF1. Binds spliced mRNA.
Regulator of nonsense transcripts 3A (UPF3A, UniProt Q9H1J1). Involved in nonsense-mediated decay (NMD) of mRNAs containing premature stop codons by associating with the nuclear exon junction complex (EJC) and serving as link between the EJC core and NMD machinery. Recruits UPF2 at the cytoplasmic side of the nuclear envelope and the subsequent formation of an UPF1-UPF2-UPF3 surveillance complex (including UPF1 bound to release factors at the stalled ribosome) is believed to activate NMD. However, UPF3A is shown to be only marginally active in NMD as compared to UPF3B. Binds spliced mRNA upstream of exon-exon junctions. In vitro, weakly stimulates translation.